The Polystyrene Nanoparticle Ion-selective Pore (PS-NPP) Family (TC 1.D.200)

Transporter Classification Database family. Class 1: Channels/Pores; subclass 1.D: Non-Ribosomally Synthesized Channels.

The Polystyrene Nanoparticle Ion-selective Pore (PS-NPP) Family Surface-functionalized polystyrene Nnanoparticles alter the transmembrane potential via ion-selective pores, maintaining global bilayer integrity. Perini et al. 2022 investigated the interaction between polystyrene nanoparticles (PS NPs) and phospholipid membranes. PS NPs adsorb onto lipid bilayers, creating soft inhomogeneous films that include disordered defects. PS NPs form an integral part of the generated channels, so that the surface functionalization and charge of the NP determine the pore conductive properties. The large difference in size between the NP diameter and the lipid bilayer thickness (approximately 60 vs approximately 5 nm). Perini et al. 2022 suggested a particular and complex lipid-NP assembly that is able to maintain overall membrane integrity. They suggested that NP-induced toxicity in cells could operate in more subtle ways than membrane disintegration, such as inducing lipid reorganization and transmembrane ionic fluxes that disrupt the membrane potential.